3010003L21Rik: innate immunity interactions
Curated in InnateDB. Organism: Mus musculus.

- Stat4 interacts with 3010003L21Rik (transcriptional regulation; 3010003L21Rik dna). chromatin immunoprecipitation array, CD4-positive helper T cell, PMID 19710469